Target: H3BM21
Organism: Homo sapiens
Identifier: H3BM21

Regulation collected from pathway and interaction resources:
TGM2 (Protein-glutamine gamma-glutamyltransferase 2) acts on H3BM21 [Baccin2019, EMBRACE; PMID 19643138]
Signalling regulators without a cited paper, each acts on H3BM21: ADAM15, ADAM23, ANGPTL3, CCN1, COL1A2, FBLN2, FBN1, FN1, ITGB3BP, MFGE8, NID1, VTN [EMBRACE]

Intercellular roles and location: extracellular, receptor